Pathway figure: The secreted Alzheimer-related amyloid precursor protein fragment has an essential role in C. elegans
Paper: The secreted Alzheimer-related amyloid precursor protein fragment has an essential role in C. elegans. Collin Y. Ewald, et al. Prion. 2012 Nov 1;6(5):433-436. PMC3510856, F1
Automatic matches of the figure's words to Caenorhabditis elegans gene names (unchecked): apl-1, daf-2, daf-16

Caption: Figure 1. One model for how secreted APL-1 affects insulin/IGF-1 signaling. In C. elegans, APL-1 is cleaved by an α-secretase to presumably release an extracellular fragment sAPL-1 into the extracellular space. sAPL-1 could act on a distant cell either by competing with insulin-like peptides (ILP) for binding to the insulin/IGF-1 receptor (DAF-2) or by binding to a receptor protein tyrosine phosphatase (RPTP), whose activity influences downstream signaling of the DAF-2 insulin/IGF-1 receptor. Hence, sAPL-1 signaling modulates the insulin pathway to increase the activity of the FOXO transcription factor DAF-16 together with nuclear hormone receptor DAF-12 to modulate expression of metabolic genes. Direct evidence, such as physical binding of sAPL-1 to DAF-2 or RPTP, remains to be shown.
